Organism: Homo sapiens
Source: HTRIdb
Content: experimentally verified transcription factor binding to human genes, grouped by technique and paper

Chromatin Immunoprecipitation, PMID 12151407 (1):
- TERT (telomerase reverse transcriptase)

Chromatin Immunoprecipitation, PMID 12759366 (2):
NOS3 TNF

Chromatin Immunoprecipitation, PMID 14514691 (1):
DCK

Chromatin Immunoprecipitation, PMID 14647449 (1):
- VEGFA (vascular endothelial growth factor A)

Chromatin Immunoprecipitation, PMID 15118068 (1):
SCT

Chromatin Immunoprecipitation, PMID 15317818 (1):
- MMP2 (matrix metallopeptidase 2)

Chromatin Immunoprecipitation, PMID 16671893 (1):
PADI3

Chromatin Immunoprecipitation, PMID 16678129 (1):
- KDR (kinase insert domain receptor)

Chromatin Immunoprecipitation, PMID 17456793 (1):
PADI4

Chromatin Immunoprecipitation, PMID 17561809 (1):
- SLC9A2 (solute carrier family 9 member A2)

Chromatin Immunoprecipitation, PMID 17681019 (1):
ASPH

Chromatin Immunoprecipitation, PMID 17698844 (1):
COL1A1

Chromatin Immunoprecipitation, PMID 17851584 (1):
PADI1

Chromatin Immunoprecipitation, PMID 18543253 (1):
- TFF1 (trefoil factor 1)

Chromatin Immunoprecipitation, PMID 19011236 (1):
- RRAS (RAS related)

Chromatin Immunoprecipitation, PMID 21235713 (1):
- NOX4 (NADPH oxidase 4)

Dnase I Footprinting, PMID 11470525 (1):
CYP7B1

Electrophoretic Mobility Shift Assay, PMID 10196209 (1):
- CCNA1 (cyclin A1)

Electrophoretic Mobility Shift Assay, PMID 10649433 (2):
CDKN2A, CDKN2B

Electrophoretic Mobility Shift Assay, PMID 10684967 (1):
NKX2-1

Electrophoretic Mobility Shift Assay, PMID 10710519 (1):
- SFTPB (surfactant protein B)

Electrophoretic Mobility Shift Assay, PMID 10919991 (1):
LTC4S

Electrophoretic Mobility Shift Assay, PMID 11073119 (1):
ALPL

Electrophoretic Mobility Shift Assay, PMID 11259630 (1):
- MAOB (monoamine oxidase B)

Electrophoretic Mobility Shift Assay, PMID 11485307 (1):
- CYP3A5 (cytochrome P450 family 3 subfamily A member 5)

Electrophoretic Mobility Shift Assay, PMID 11495920 (1):
- CYP3A7 (cytochrome P450 family 3 subfamily A member 7)

Electrophoretic Mobility Shift Assay, PMID 11559712 (1):
- CXCL5 (C-X-C motif chemokine ligand 5)

Electrophoretic Mobility Shift Assay, PMID 11672442 (1):
CA9

Electrophoretic Mobility Shift Assay, PMID 11675004 (1):
- OPRM1 (opioid receptor mu 1)

Electrophoretic Mobility Shift Assay, PMID 11742542 (1):
CTSL

Electrophoretic Mobility Shift Assay, PMID 11830330 (1):
- TIMP1 (TIMP metallopeptidase inhibitor 1)

Electrophoretic Mobility Shift Assay, PMID 12088866 (1):
- HPR (haptoglobin-related protein)

Electrophoretic Mobility Shift Assay, PMID 12434298 (1):
- CDKN1A (cyclin dependent kinase inhibitor 1A)

Electrophoretic Mobility Shift Assay, PMID 14645499 (1):
- SCTR (secretin receptor)

Electrophoretic Mobility Shift Assay, PMID 15229398 (1):
- UGT8 (UDP glycosyltransferase 8)

Electrophoretic Mobility Shift Assay, PMID 15451063 (1):
- NQO2 (N-ribosyldihydronicotinamide:quinone dehydrogenase 2)

Electrophoretic Mobility Shift Assay, PMID 15507319 (1):
AGTR1

Electrophoretic Mobility Shift Assay, PMID 15708372 (1):
- KLK3 (kallikrein related peptidase 3)

Electrophoretic Mobility Shift Assay, PMID 15860659 (1):
- CYP2F1 (cytochrome P450 family 2 subfamily F member 1)

Electrophoretic Mobility Shift Assay, PMID 16464174 (1):
SLC9A3

Electrophoretic Mobility Shift Assay, PMID 17317820 (1):
PLAUR

Electrophoretic Mobility Shift Assay, PMID 18270252 (1):
HSD17B2

Electrophoretic Mobility Shift Assay, PMID 18329191 (1):
- ADGRE5 (adhesion G protein-coupled receptor E5)

Electrophoretic Mobility Shift Assay, PMID 18588995 (1):
- EAPP (E2F associated phosphoprotein)

Electrophoretic Mobility Shift Assay, PMID 18775869 (1):
ITGA5

Electrophoretic Mobility Shift Assay, PMID 19116449 (1):
DLEC1

Electrophoretic Mobility Shift Assay, PMID 19733223 (1):
UBC

Electrophoretic Mobility Shift Assay, PMID 20180024 (1):
CENPW

Electrophoretic Mobility Shift Assay, PMID 20350137 (1):
- TPMT (thiopurine S-methyltransferase)

Electrophoretic Mobility Shift Assay, PMID 21437359 (1):
- PLAT (plasminogen activator, tissue type)

Electrophoretic Mobility Shift Assay, PMID 8887648 (1):
ITGA2

Electrophoretic Mobility Shift Assay, PMID 9610763 (1):
LCAT

Electrophoretic Mobility Shift Assay, PMID 9774437 (1):
- TCN2 (transcobalamin 2)

Transcription factor: SP3 (Sp3 transcription factor)
